IL-36 signaling in T cell activation (Mouse)
Organism: Mus musculus
Type: Gene Ontology causal activity model
Gene products: Ifng, Il1rl2, Il36b

Steps, upstream to downstream:
1. cytokine activity, enabled by Il36b [direct assay: PMID 21705523]
   input: Il1rl2 [PMID 21705523]; Il1rl2 [PMID 21705523]
   occurs in: extracellular region [PMID 21705523]
   part of: cytokine-mediated signaling pathway (part of positive regulation of inflammatory response) [PMID 21705523]
   directly positively regulates (+) step 2 (Il1rl2 cytokine receptor activity) [mutant phenotype: PMID 21705523]
2. cytokine receptor activity, enabled by Il1rl2 [mutant phenotype: PMID 21705523]
   occurs in: plasma membrane (part of CD4-positive, alpha-beta T cell) [GO_REF:0000033]
   part of: cytokine-mediated signaling pathway (part of positive regulation of inflammatory response) [PMID 21705523]
   is causally upstream of, positive effect (+) step 3 (Ifng cytokine activity) [mutant phenotype: PMID 21705523]
3. cytokine activity, enabled by Ifng [direct assay: PMID 21705523]
   occurs in: extracellular region [GO_REF:0000033]
   part of: positive regulation of T-helper 1 cell differentiation (part of positive regulation of inflammatory response) [PMID 21705523]